Racemization: reactions of human microbiome metabolites

Source: MiMeDB, the Microbial Metabolites Database

Reactions (main precursor => main product)
L-Glutamic acid => D-Glutamic acid; enzyme: Glutamate racemase; found in 1 microbe, among them Escherichia coli; source PathBank
(25S)-3-oxocholest-4-en-26-oyl-CoA => (25R)-3-Oxocholest-4-en-26-oyl-CoA; enzyme: Alpha-methylacyl-CoA racemase; found in 1 microbe, among them Mycobacterium tuberculosis; source RHEA
R-Dihydrodaidzein => S-Dihydrodaidzein; enzyme: Dihydrodaidzein racemase; found in 1 microbe
R-Dihydrogenistein => S-Dihydrogenistein
L-Alanine => D-Alanine; enzyme: Broad substrate specificity amino-acid racemase; found in 19 microbes, among them Pyrococcus horikoshii, Aeromonas hydrophila, Pseudomonas taetrolens, Pseudomonas putida, Escherichia coli, Bacillus subtilis, Vibrio parahaemolyticus, Vibrio vulnificus, Yersinia pestis, Vibrio cholerae; source RHEA
L-Lysine => D-Lysine; enzyme: Broad substrate specificity amino-acid racemase; found in 19 microbes, among them Pyrococcus horikoshii, Aeromonas hydrophila, Pseudomonas taetrolens, Pseudomonas putida, Escherichia coli, Bacillus subtilis, Vibrio parahaemolyticus, Vibrio vulnificus, Yersinia pestis, Vibrio cholerae; source RHEA
L-Serine => D-Serine; enzyme: Broad substrate specificity amino-acid racemase; found in 19 microbes, among them Pyrococcus horikoshii, Aeromonas hydrophila, Pseudomonas taetrolens, Pseudomonas putida, Escherichia coli, Bacillus subtilis, Vibrio parahaemolyticus, Vibrio vulnificus, Yersinia pestis, Vibrio cholerae; source RHEA
L-Proline => D-Proline; enzyme: Broad substrate specificity amino-acid racemase; found in 19 microbes, among them Pyrococcus horikoshii, Aeromonas hydrophila, Pseudomonas taetrolens, Pseudomonas putida, Escherichia coli, Bacillus subtilis, Vibrio parahaemolyticus, Vibrio vulnificus, Yersinia pestis, Vibrio cholerae; source RHEA
L-Cysteine => D-Cysteine; enzyme: Broad substrate specificity amino-acid racemase; found in 19 microbes, among them Pyrococcus horikoshii, Aeromonas hydrophila, Pseudomonas taetrolens, Pseudomonas putida, Escherichia coli, Bacillus subtilis, Vibrio parahaemolyticus, Vibrio vulnificus, Yersinia pestis, Vibrio cholerae; source RHEA
L-Glutamine => D-Glutamine; enzyme: Broad substrate specificity amino-acid racemase; found in 19 microbes; source RHEA
L-Aspartic acid => D-Aspartic acid; enzyme: Broad substrate specificity amino-acid racemase; found in 19 microbes, among them Pyrococcus horikoshii, Aeromonas hydrophila, Pseudomonas taetrolens, Pseudomonas putida, Escherichia coli, Bacillus subtilis, Vibrio parahaemolyticus, Vibrio vulnificus, Yersinia pestis, Vibrio cholerae; source RHEA
L-Methionine => D-methionine; enzyme: Broad substrate specificity amino-acid racemase; found in 19 microbes, among them Pyrococcus horikoshii, Aeromonas hydrophila, Pseudomonas taetrolens, Pseudomonas putida, Escherichia coli, Bacillus subtilis, Vibrio parahaemolyticus, Vibrio vulnificus, Yersinia pestis, Vibrio cholerae; source RHEA
L-Valine => D-Valine; enzyme: Broad substrate specificity amino-acid racemase; found in 19 microbes, among them Pyrococcus horikoshii, Aeromonas hydrophila, Pseudomonas taetrolens, Pseudomonas putida, Escherichia coli, Bacillus subtilis, Vibrio parahaemolyticus, Vibrio vulnificus, Yersinia pestis, Vibrio cholerae; source RHEA
L-Phenylalanine => D-phenylalanine; enzyme: Broad substrate specificity amino-acid racemase; found in 19 microbes, among them Pyrococcus horikoshii, Aeromonas hydrophila, Pseudomonas taetrolens, Pseudomonas putida, Escherichia coli, Bacillus subtilis, Vibrio parahaemolyticus, Vibrio vulnificus, Yersinia pestis, Vibrio cholerae; source RHEA
L-Tryptophan => D-Tryptophan; enzyme: Broad substrate specificity amino-acid racemase; found in 19 microbes, among them Pyrococcus horikoshii, Aeromonas hydrophila, Pseudomonas taetrolens, Pseudomonas putida, Escherichia coli, Bacillus subtilis, Vibrio parahaemolyticus, Vibrio vulnificus, Yersinia pestis, Vibrio cholerae; source RHEA
L-Leucine => D-Leucine; enzyme: Broad substrate specificity amino-acid racemase; found in 19 microbes, among them Pyrococcus horikoshii, Aeromonas hydrophila, Pseudomonas taetrolens, Pseudomonas putida, Escherichia coli, Bacillus subtilis, Vibrio parahaemolyticus, Vibrio vulnificus, Yersinia pestis, Vibrio cholerae; source RHEA
L-Tyrosine => D-Tyrosine; enzyme: Broad substrate specificity amino-acid racemase; found in 19 microbes, among them Pyrococcus horikoshii, Aeromonas hydrophila, Pseudomonas taetrolens, Pseudomonas putida, Escherichia coli, Bacillus subtilis, Vibrio parahaemolyticus, Vibrio vulnificus, Yersinia pestis, Vibrio cholerae; source RHEA
L-Homoserine => D-homoserine; enzyme: Broad specificity amino-acid racemase; found in 11 microbes, among them Aeromonas hydrophila, Pseudomonas taetrolens, Pseudomonas putida, Pyrococcus horikoshii, Escherichia coli, Bacillus subtilis, Vibrio parahaemolyticus, Vibrio vulnificus, Yersinia pestis, Vibrio cholerae; source RHEA
L-Leucine => D-Leucine; enzyme: Broad specificity amino-acid racemase; found in 11 microbes, among them Aeromonas hydrophila, Pseudomonas taetrolens, Pseudomonas putida, Pyrococcus horikoshii, Escherichia coli, Bacillus subtilis, Vibrio parahaemolyticus, Vibrio vulnificus, Yersinia pestis, Vibrio cholerae; source RHEA
L-Phenylalanine => D-phenylalanine; enzyme: Broad specificity amino-acid racemase; found in 11 microbes, among them Aeromonas hydrophila, Pseudomonas taetrolens, Pseudomonas putida, Pyrococcus horikoshii, Escherichia coli, Bacillus subtilis, Vibrio parahaemolyticus, Vibrio vulnificus, Yersinia pestis, Vibrio cholerae; source RHEA
L-Proline => D-Proline; enzyme: Broad specificity amino-acid racemase; found in 11 microbes, among them Aeromonas hydrophila, Pseudomonas taetrolens, Pseudomonas putida, Pyrococcus horikoshii, Escherichia coli, Bacillus subtilis, Vibrio parahaemolyticus, Vibrio vulnificus, Yersinia pestis, Vibrio cholerae; source RHEA
L-Threonine => D-Threonine; enzyme: Broad specificity amino-acid racemase; found in 11 microbes, among them Aeromonas hydrophila, Pseudomonas taetrolens, Pseudomonas putida, Pyrococcus horikoshii, Escherichia coli, Bacillus subtilis, Vibrio parahaemolyticus, Vibrio vulnificus, Yersinia pestis, Vibrio cholerae; source RHEA
L-Tyrosine => D-Tyrosine; enzyme: Broad specificity amino-acid racemase; found in 11 microbes, among them Aeromonas hydrophila, Pseudomonas taetrolens, Pseudomonas putida, Pyrococcus horikoshii, Escherichia coli, Bacillus subtilis, Vibrio parahaemolyticus, Vibrio vulnificus, Yersinia pestis, Vibrio cholerae; source RHEA
L-Valine => D-Valine; enzyme: Broad specificity amino-acid racemase; found in 11 microbes, among them Aeromonas hydrophila, Pseudomonas taetrolens, Pseudomonas putida, Pyrococcus horikoshii, Escherichia coli, Bacillus subtilis, Vibrio parahaemolyticus, Vibrio vulnificus, Yersinia pestis, Vibrio cholerae; source RHEA